superpathway of cytosolic glycolysis (plants), pyruvate dehydrogenase and TCA cycle

Organisms with evidence: Escherichia coli O157:H7, Homo sapiens, Thermotoga maritima, Mycoplasmoides pneumoniae M129, Escherichia coli str. K-12 substr. MG1655, Saccharomyces cerevisiae, Lactococcus lactis, Methanocaldococcus jannaschii, Spinacia oleracea, Pyrococcus furiosus, Enterococcus faecalis, Synechocystis sp. PCC 6803, Lactobacillus delbrueckii subsp. bulgaricus, Methanothermobacter thermautotrophicus str. Delta H, Pyrococcus woesei, Arabidopsis thaliana, Pinus sylvestris, Streptococcus mutans, Solanum tuberosum, Ogataea angusta, Heyndrickxia coagulans, [Candida] boidinii, Triticum aestivum, Zea mays, Synechococcus elongatus PCC 7942 = FACHB-805, Hevea brasiliensis, Lactiplantibacillus plantarum, Methylorubrum extorquens AM1, Thermoproteus tenax, Streptococcus sanguinis, Bacillus subtilis, Ascaris suum, Escherichia coli K-12, Trypanosoma brucei, Trichomonas vaginalis, Advenella mimigardefordensis DPN7, Mycobacterium tuberculosis H37Rv, Helicobacter pylori 26695, Medicago sativa, Sus scrofa, Mytilus trossulus, Daucus carota, Acetobacter aceti, Haloarcula marismortui, Aspergillus terreus, Salmonella enterica subsp. enterica serovar Typhimurium
Source: MetaCyc
The source copy stores no step order; order and directions below are inferred from shared metabolites.

Identifier: PWY-5464
Pathway class: Generation of Precursor Metabolites and Energy
Sub-pathways: TCA cycle II (plants and fungi); glycolysis IV; pyruvate decarboxylation to acetyl CoA I
Linked pathways: β-D-fructofuranose 6-phosphate -> sucrose degradation III (sucrose invertase)
Expected taxonomic range: Viridiplantae
Key reactions: RXN0-1134; OR; NAD+-dependent isocitrate dehydrogenase

Steps:
1. ATP + β-D-fructofuranose 6-phosphate => H+ + ADP + β-D-fructose 1,6-bisphosphate (EC 2.7.1.11; 6PFRUCTPHOS-RXN)
   enzyme: 6-phosphofructose kinase [Escherichia coli], encoded by pfkA (Z5460)
   enzyme: 6-phosphofructokinase, gene not recorded (protein cytosolic 6-phosphofructokinase); inhibited by ATP
   enzyme: 6-phosphofructokinase [Homo sapiens], encoded by PFKP (Q01813), PFKM (P08237), PFKL (P17858); located in cytosol
   enzyme: 6-phosphofructokinase, gene not recorded (protein 6-phosphofructokinase subunit); activated by citrate (allosteric), β-D-fructofuranose 6-phosphate (allosteric); inhibited by 3-phospho-D-glycerate, phosphoenolpyruvate, 2-phospho-D-glycerate, ATP, ADP (competitive), sodium sulfate, ADP (uncompetitive)
   enzyme: phosphofructokinase [Thermotoga maritima], encoded by pfkA (TM_0209)
   enzyme: 6-phosphofructokinase, gene not recorded (protein plastidic 6-phosphofructokinase); activated by phosphate; inhibited by 2-phospho-D-glycerate, 2-phosphoglycolate, phosphoenolpyruvate, 3-phospho-D-glyceroyl phosphate, ADP
   enzyme: 6-phosphofructokinase [Mycoplasma pneumoniae], encoded by pfkA (MPN_302)
   enzyme: 6-phosphofructokinase [Escherichia coli], encoded by pfkA (b3916); cofactors: Mg2+; activated by GDP (allosteric), β-D-fructofuranose 6-phosphate, ADP (allosteric); inhibited by phosphoenolpyruvate (allosteric); located in cytosol
   enzyme: 6-phosphofructokinase, gene not recorded (protein cytosolic 6-phosphofructokinase); inhibited by 3-phospho-D-glyceroyl phosphate, 2-phosphoglycolate, ADP, phosphoenolpyruvate
   enzyme: phosphofructokinase [Saccharomyces cerevisiae], encoded by PFK1 (YGR240C) + PFK2 (YMR205C); located in cytosol, mitochondrial outer membrane, mitochondrion, cytoplasm
   enzyme: 6-phosphofructokinase [Escherichia coli], encoded by pfkB (b1723); cofactors: Mg2+; activated by PTSH-MONOMER (allosteric); inhibited by β-D-fructose 1,6-bisphosphate (competitive), phosphate, ATP (allosteric), K+; located in cytosol
   enzyme: 6-phosphofructokinase, gene not recorded (protein chloroplastic 6-phosphofructokinase); inhibited by ATP, 2-phosphoglycolate, 3-phospho-D-glycerate, 2-phospho-D-glycerate, phosphoenolpyruvate
   enzyme: 6-phosphofructokinase [Lactococcus lactis], encoded by pfkA (P0DOB6)
2. β-D-fructofuranose 6-phosphate + diphosphate <=> H+ + phosphate + β-D-fructose 1,6-bisphosphate (EC 2.7.1.90; 2.7.1.90-RXN)
   enzyme: diphosphate:fructose-6-phosphate 1-phosphotransferase, gene not recorded (protein 6-phosphofructokinase α subunit + 6-phosphofructokinase β subunit); activated by β-D-fructose 2,6-bisphosphate (allosteric); inhibited by phosphate, phosphoenolpyruvate
   enzyme: diphosphate—fructose-6-phosphate 1-phosphotransferase, gene not recorded (protein 6-phosphofructokinase α subunit + 6-phosphofructokinase β subunit); activated by β-D-fructose 2,6-bisphosphate
   enzyme: diphosphate:fructose-6-phosphate 1-phosphotransferase, gene not recorded (protein pyrophosphate-dependent phosphofructokinase subunit); cofactors: Mg2+
3. β-D-fructose 1,6-bisphosphate <=> glycerone phosphate + D-glyceraldehyde 3-phosphate (EC 4.1.2.13; F16ALDOLASE-RXN)
   enzyme: fructose-1,6-bisphosphate aldolase, gene not recorded (protein cytosolic fructose-bisphosphate aldolase)
   enzyme: D-fructose-1,6-bisphosphate D-glyceraldehyde-3-phosphate-lyase (glycerone-phosphate-forming) [Methanocaldococcus jannaschii], encoded by MJ1585
   enzyme: fructose-1,6-bisphosphate aldolase, gene not recorded (protein fructose-1,6-bisphosphate aldolase subunit); inhibited by D-ribose 5-phosphate (competitive), AMP (competitive), ADP (competitive), ATP
   enzyme: fructose bisphosphate aldolase, gene not recorded (protein fructose bisphosphate aldolase subunit); inhibited by EDTA
   enzyme: fructose-bisphosphate aldolase [Homo sapiens], encoded by ALDOC (P09972), ALDOA (P04075)
   enzyme: fructose-1,6-bisphosphate aldolase [Spinacia oleracea], encoded by FBA2 (P16096); located in chloroplast
   enzyme: fructose-1,6-bisphosphate aldolase, gene not recorded; activated by D-ribose 5-phosphate; inhibited by L-dehydro-ascorbate, phosphoenolpyruvate, D-gluconate 6-phosphate
   enzyme: fructose-bisphosphate aldolase, gene not recorded
   enzyme: fructose bisphosphate aldolase [Escherichia coli], encoded by fbaA (b2925); cofactors: Zn2+; activated by ammonium, K+; inhibited by Ni2+, EDTA; located in cell wall (sensu Gram-negative Bacteria), inner membrane (sensu Gram-negative Bacteria), cytosol
   enzyme: fructose-1,6-bisphosphate aldolase [Methanocaldococcus jannaschii], encoded by aroA' (MJ0400)
   enzyme: fructose-bisphosphate aldolase, gene not recorded; cofactors: Zn2+
   enzyme: fructose-1,6-bisphosphate aldolase [Spinacia oleracea], encoded by FBA1 (P29356); located in cytosol
   enzyme: fructose-bisphosphate aldolase [Escherichia coli], encoded by fbaB (b2097); activated by citrate; inhibited by borohydride (irreversible); located in cytosol
   enzyme: fructose-1,6-bisphosphate aldolase [Pyrococcus furiosus], encoded by fba (PF1956); activated by citrate
   enzyme: D-fructose 1,6-bisphosphate aldolase, gene not recorded (protein fructose-1,6-biphosphate aldolase); inhibited by glycerone phosphate (competitive)
   enzyme: fructose-bisphosphate aldolase [Mycoplasma pneumoniae], encoded by fba (MPN_025)
   enzyme: fructose-bisphosphate aldolase [Homo sapiens], encoded by ALDOB (P05062); located in cytoplasm
   enzyme: fructose-bisphosphate aldolase [Enterococcus faecalis], encoded by fba
   enzyme: fructose-bisphosphate aldolase [Synechocystis sp. PCC 6803], encoded by fbaA (sll0018), fbaB (slr0943)
   follows step 1
4. glycerone phosphate <=> D-glyceraldehyde 3-phosphate (EC 5.3.1.1; TRIOSEPISOMERIZATION-RXN)
   enzyme: triosephosphate isomerase [Lactococcus lactis], encoded by tpiA (LL1134)
   enzyme: D-glyceraldehyde-3-phosphate aldose-ketose-isomerase [Methanocaldococcus jannaschii], encoded by tpiA (MJ1528)
   enzyme: triosephosphate isomerase [Lactobacillus delbrueckii], encoded by tpiA (O32757)
   enzyme: triose phosphate isomerase, gene not recorded (protein cytosolic triose phosphate isomerase); inhibited by β-D-fructose 1,6-bisphosphate, 2-phosphoglycolate, succinate, ATP, citrate, 2-phospho-D-glycerate (competitive), 2,3-diphospho-D-glycerate (competitive), β-D-glucose 6-phosphate, β-D-fructofuranose 6-phosphate, 3-phospho-D-glycerate (competitive), α-D-glucopyranose 1-phosphate, phosphoenolpyruvate (competitive), chloroacetol-phosphate (irreversible)
   enzyme: triosephosphate isomerase [Methanothermobacter thermautotrophicus], encoded by tpiA (MTH_1041)
   enzyme: triosephosphate isomerase [Thermotoga maritima], encoded by pgk (TM_0689); located in cytosol
   enzyme: triosephosphate isomerase [Synechocystis sp. PCC 6803], encoded by tpiA (Q95554)
   enzyme: triosephosphate isomerase [Homo sapiens], encoded by TPI1 (P60174)
   enzyme: triose phosphate isomerase [Pyrococcus woesei], encoded by tpiA (P62003)
   enzyme: triosephosphate isomerase [Mycoplasma pneumoniae], encoded by tpiA (MPN_629)
   enzyme: triosephosphate isomerase, gene not recorded (protein cytosolic triosephosphate isomerase); inhibited by iodoacetate, arsenate (competitive), 2-phosphoglycolate (competitive), copper sulfate, p-hydroxymercuribenzoate
   enzyme: triose-phosphate isomerase [Arabidopsis thaliana], encoded by CTIMC (At3g55440); inhibited by glutathione disulfide
   enzyme: triosephosphate isomerase, gene not recorded (protein plastidic triosephosphate isomerase); inhibited by p-hydroxymercuribenzoate, copper sulfate, iodoacetate, arsenate (competitive), 2-phospho-D-glycerate (competitive)
   enzyme: triose-phosphate isomerase [Escherichia coli], encoded by tpiA (b3919); inhibited by 2-phosphoglycolate (competitive); located in cytosol
5. D-glyceraldehyde 3-phosphate + phosphate + NAD+ <=> H+ + 3-phospho-D-glyceroyl phosphate + NADH (EC 1.2.1.12; GAPOXNPHOSPHN-RXN)
   enzyme: glyceraldehyde-3-phosphate dehydrogenase [Thermotoga maritima], encoded by gap (TM_0688); inhibited by L-glyceraldehyde 3-phosphate (allosteric), arsenate (allosteric), D-glyceraldehyde 3-phosphate (allosteric); located in cytosol
   enzyme: NAD-dependent glyceraldehyde-3-phosphate dehydrogenase [Pinus sylvestris], encoded by GapCp1 (O65876); located in chloroplast
   enzyme: glyceraldehyde-3-phosphate dehydrogenase [Mycoplasma pneumoniae], encoded by gapA (MPN_430); located in cytosol
   enzyme: glyceraldehyde 3-phosphate dehydrogenase [Arabidopsis thaliana], encoded by GapA-1 (At3g26650)
   enzyme: NAD+-dependent glyceraldehyde-3-phosphate dehydrogenase [Streptococcus mutans], encoded by gapC (Q8DVV3); inhibited by NADH (competitive), β-D-fructose 1,6-bisphosphate (competitive), cyclic-AMP (competitive), AMP (competitive), ADP (competitive), ATP (competitive), phosphoenolpyruvate (noncompetitive)
   enzyme: glyceraldehyde 3-phosphate dehydrogenase [Solanum tuberosum], encoded by GAPC (Q8LK04)
   enzyme: glyceraldehyde-3-phosphate dehydrogenase, gene not recorded (protein GAP)
   enzyme: glyceraldehyde-3-phosphate dehydrogenase [Lactobacillus delbrueckii], encoded by gap (O32755)
   enzyme: glyceraldehyde-3-phosphate dehydrogenase [Escherichia coli], encoded by gapA (b1779); activated by arsenate; inhibited by iodoacetate; located in cytosol
   enzyme: glyceraldehyde 3-phosphate dehydrogenase, gene not recorded (protein glyceraldehyde 3-phosphate dehydrogenase subunit); inhibited by Cu2+, Hg2+, p-chloromercuribenzoate, iodoacetamide
   enzyme: glyceraldehyde-3-phosphate dehydrogenase [Ogataea angusta], encoded by GPD (HPODL_04957)
   enzyme: glyceraldehyde-3-phosphate dehydrogenase [Homo sapiens], encoded by GAPDHS (HSD-35)
   enzyme: NAD-dependent glyceraldehyde-3-phosphate dehydrogenase, gene not recorded; inhibited by NADH (competitive), 2,3-diphospho-D-glycerate (competitive)
   enzyme: glyceraldehyde-3-phosphate dehydrogenase [Homo sapiens], encoded by GAPDH (CDABP0047); located in cytoplasm
   enzyme: glyceraldehyde-3-phosphate dehydrogenase [Bacillus coagulans], encoded by gap
   follows step 3
6. 3-phospho-D-glyceroyl phosphate + ADP <=> 3-phospho-D-glycerate + ATP (EC 2.7.2.3; PHOSGLYPHOS-RXN)
   enzyme: phosphoglycerate kinase [Homo sapiens], encoded by PGK2 (P07205); located in cytosol
   enzyme: phosphoglycerate kinase [Escherichia coli], encoded by pgk (b2926); cofactors: Mg2+; located in cytosol
   enzyme: phosphoglycerate kinase [Candida boidinii], encoded by PGK (Q5KTR2)
   enzyme: phosphoglycerate kinase [Thermotoga maritima], encoded by pgk (TM_0689); located in cytosol
   enzyme: 3-phosphoglycerate kinase, gene not recorded (protein cytosolic 3-phosphoglycerate kinase); inhibited by ATP
   enzyme: phosphoglycerate kinase [Mycoplasma pneumoniae], encoded by pgk (MPN_429); located in cytosol
   enzyme: phosphoglycerate kinase [Homo sapiens], encoded by PGK1 (MIG10)
   enzyme: 3-phosphoglycerate kinase [Spinacia oleracea], encoded by PGK1 (P29409); inhibited by ATP; located in chloroplast
   enzyme: phosphoglycerate kinase [Lactobacillus delbrueckii], encoded by pgk (O32756)
   enzyme: phosphoglycerate kinase [Synechocystis sp. PCC 6803], encoded by pgk; located in cytosol
7. D-glyceraldehyde 3-phosphate + NADP+ + H2O => 2 H+ + 3-phospho-D-glycerate + NADPH (EC 1.2.1.9; 1.2.1.9-RXN)
   enzyme: glyceraldehyde 3-phosphate dehydrogenase [Arabidopsis thaliana], encoded by NP-GAPDH (At2g24270)
   enzyme: NADP-dependent glyceraldehyde-3-phosphate dehydrogenase [Streptococcus mutans], encoded by gapN (SMU_676); activated by ammonium (allosteric), Na+ (allosteric), K+ (allosteric); inhibited by 3-phosphooxypyruvate, D-erythrose 4-phosphate, D-sedoheptulose 7-phosphate
   enzyme: glyceraldehyde-3-phosphate dehydrogenase [Triticum aestivum], encoded by GAPN; located in cytosol
   follows step 3, 4
8. 3-phospho-D-glycerate <=> 2-phospho-D-glycerate (EC 5.4.2.12; 3PGAREARR-RXN)
   enzyme: 2,3-bisphosphoglycerate-independent phosphoglycerate mutase [Escherichia coli], encoded by gpmM (b3612); cofactors: Mn2+; located in cytosol
   enzyme: 2,3-bisphosphoglycerate-independent phosphoglycerate mutase [Mycoplasma pneumoniae], encoded by pgmI (MPN_628)
   enzyme: phosphoglycerate mutase [Methanothermobacter thermautotrophicus], encoded by apgM1 (MTH_1591), apgM2 (MTH_418)
   enzyme: 2,3-bisphosphoglycerate-independent phosphoglycerate mutase [Methanocaldococcus jannaschii], encoded by apgM1 (MJ1612); activated by Mg2+ (allosteric)
   enzyme: 2,3-bisphosphoglycerate-dependent phosphoglycerate mutase [Zea mays], encoded by PGAM-i (P30792); located in cytosol
   enzyme: phosphoglycerate mutase [Synechococcus elongatus], encoded by pgam1 (Q31R02)
   enzyme: 2,3-bisphosphoglycerate-independent phosphoglycerate mutase [Pyrococcus furiosus], encoded by pgm
   follows step 6
9. 2-phospho-D-glycerate <=> phosphoenolpyruvate + H2O (EC 4.2.1.11; 2PGADEHYDRAT-RXN)
   enzyme: phosphoglycerate enolase [Homo sapiens], encoded by ENO2 (P09104), ENO3 (P13929), ENO1 (P06733); located in cytosol
   enzyme: enolase [Pyrococcus furiosus], encoded by eno (PF0215); cofactors: Mn2+, Mg2+; inhibited by citrate (competitive), D-threo-isocitrate
   enzyme: enolase [Saccharomyces cerevisiae], encoded by ENO2 (YHR174W)
   enzyme: enolase, gene not recorded (protein cytosolic enolase); activated by Mg2+; inhibited by diphosphate (competitive), Ni2+ (competitive), 2-phosphoglycolate (competitive), fluoride, Ca2+ (noncompetitive)
   enzyme: enolase, gene not recorded (protein Eno); cofactors: Mg2+; inhibited by phosphate (competitive), fluoride (competitive)
   enzyme: enolase [Hevea brasiliensis], encoded by ENO1 (Q9LEJ0)
   enzyme: enolase [Synechococcus elongatus], encoded by eno (Synpcc7942_0639)
   enzyme: enolase, gene not recorded
   enzyme: phosphopyruvate hydratase [Methanothermobacter thermautotrophicus], encoded by eno (MTH_43)
   enzyme: enolase [Escherichia coli], encoded by eno (b2779); cofactors: Mg2+; inhibited by fluoride; located in cytosol, extracellular space, cytoskeleton
   enzyme: enolase [Streptococcus mutans], encoded by eno (SMU_1247); activated by Mg2+ (allosteric); inhibited by fluoride (competitive), fluoride (noncompetitive), acidulated phosphate fluoride (competitive)
   enzyme: enolase [Mycoplasma pneumoniae], encoded by eno (MPN_606)
   enzyme: enolase [Lactobacillus plantarum], encoded by eno (Q5NJY7)
   enzyme: enolase [Arabidopsis thaliana], encoded by LOC2 (At2g36530); located in cytoplasm
   enzyme: enolase, gene not recorded (protein plastidic enolase); activated by Mg2+; inhibited by Ca2+ (competitive), 2-phosphoglycolate (competitive), diphosphate (competitive), fluoride, Ni2+ (competitive)
   enzyme: enolase [Thermotoga maritima], encoded by eno; located in cytosol
   enzyme: enolase [Methylobacterium extorquens], encoded by eno
10. H+ + phosphoenolpyruvate + ADP => pyruvate + ATP (EC 2.7.1.40; PEPDEPHOS-RXN)
   enzyme: pyruvate kinase, gene not recorded (protein pyruvate kinase α subunit + pyruvate kinase β subunit); cofactors: K+, Mg2+; activated by D-gluconate 6-phosphate (allosteric); inhibited by oxalate, 2-oxoglutarate, citrate
   enzyme: pyruvate kinase, gene not recorded (protein pyruvate kinase subunit); activated by Co2+ (allosteric), Mn2+ (allosteric), Mg2+ (allosteric), phosphoenolpyruvate (allosteric)
   enzyme: pyruvate kinase, gene not recorded (protein pyruvate kinase subunit); cofactors: K+, Mg2+; inhibited by β-D-fructose 1,6-bisphosphate, L-glutamate (allosteric), ATP (allosteric)
   enzyme: pyruvate kinase [Escherichia coli], encoded by pykF (b1676); cofactors: K+, Mg2+; activated by Ca2+, β-D-fructose 1,6-bisphosphate (allosteric), PTSH-MONOMER (allosteric); inhibited by ATP, Ca2+, GTP, succinyl-CoA; located in cytosol
   enzyme: pyruvate kinase [Synechococcus elongatus], encoded by pyk (Q31S39)
   enzyme: pyruvate kinase, gene not recorded (protein pyruvate kinase subunit); activated by Mg2+ (allosteric), Mn2+ (allosteric), β-D-fructose 1,6-bisphosphate (allosteric), ammonium (allosteric), K+ (allosteric); inhibited by phosphate (allosteric)
   enzyme: pyruvate kinase [Lactococcus lactis], encoded by pyk (LL1332); cofactors: Mg2+; activated by β-D-fructose 1,6-bisphosphate (allosteric)
   enzyme: pyruvate kinase [Homo sapiens], encoded by PKLR (P30613)
   enzyme: pyruvate kinase, gene not recorded; cofactors: K+, Mg2+; activated by L-aspartate (allosteric); inhibited by L-glutamate (allosteric), rutin, oxalate, quercetin
   enzyme: pyruvate kinase [Escherichia coli], encoded by pykA (b1854); cofactors: K+, Mg2+; activated by D-ribose 5-phosphate, AMP (allosteric), D-glucose 6-phosphate; inhibited by phosphate (noncompetitive); located in cytosol
   enzyme: pyruvate kinase [Thermotoga maritima], encoded by pyk (TM_0208)
   enzyme: pyruvate kinase, gene not recorded (protein pyruvate kinase subunit); cofactors: K+, Mg2+; activated by L-aspartate, CMP (allosteric), GMP, AMP, phosphate, L-tryptophan, GDP, 3-phospho-D-glycerate, UDP (allosteric); inhibited by oxalate (competitive), ATP (competitive), fumarate, ATP (noncompetitive), oxalate (noncompetitive), Ni2+, Ca2+, citrate
   enzyme: pyruvate kinase [Homo sapiens], encoded by PKM2 (P14618); located in cytosol
   enzyme: pyruvate kinase, gene not recorded
   enzyme: pyruvate kinase, gene not recorded; cofactors: Mn2+, Mg2+; activated by glucose-1,6-bisphosphate, β-D-fructose 1,6-bisphosphate, cyclic-AMP; inhibited by ADP, ATP, L-alanine (allosteric), Ca2+
   enzyme: pyruvate kinase [Thermoproteus tenax], encoded by pyk
   enzyme: pyruvate kinase [Pyrococcus furiosus], encoded by PF1188
   enzyme: pyruvate kinase [Streptococcus sanguinis], encoded by pykF
11. a [pyruvate dehydrogenase E2 protein] N6-dihydrolipoyl-L-lysine + NAD+ => a [pyruvate dehydrogenase E2 protein] N6-lipoyl-L-lysine + NADH + H+ (EC 1.8.1.4; RXN0-1132)
   enzyme: lipoate acetyltransferase N6-(dihydrolipoyl)lysine:NAD+ oxidoreductase [Bacillus subtilis], encoded by pdhD (BSU14610); cofactors: FAD
   enzyme: dihydrolipoyl dehydrogenase [Ascaris suum], encoded by DLD (Q9XLX6); cofactors: FAD; inhibited by NADH (competitive)
   enzyme: dihydrolipoamide dehydrogenase [Synechococcus elongatus], encoded by pdhD (Q31NZ1)
   enzyme: lipoate acetyltransferase N6-(dihydrolipoyl)lysine:NAD+ oxidoreductase [Escherichia coli], encoded by lpd (b0116); cofactors: FAD; located in inner membrane (sensu Gram-negative Bacteria), cytosol
   enzyme: dihydrolipoyl dehydrogenase [Homo sapiens], encoded by DLD (P09622); located in mitochondrial lumen
   enzyme: dihydrolipoamide dehydrogenase [Mycoplasma pneumoniae], encoded by pdhD (MPN_390); located in cytosol
   enzyme: dihydrolipoamide dehydrogenase, gene not recorded
   enzyme: dihydrolipoyl dehydrogenase [Synechococcus elongatus], encoded by Synpcc7942_1198
   follows step 13
12. pyruvate + a [pyruvate dehydrogenase E2 protein] N6-lipoyl-L-lysine + H+ => a [pyruvate dehydrogenase E2 protein] N6-S-acetyldihydrolipoyl-L-lysine + CO2 (EC 1.2.4.1; RXN0-1134)
   enzyme: pyruvate:[dihydrolipoyllysine-residue acetyltransferase]-lipoyllysine 2-oxidoreductase [Escherichia coli], encoded by aceE (b0114); located in cytosol
   enzyme: pyruvate dehydrogenase [Homo sapiens], encoded by PDHB (P11177) + PDHA1 (P08559); located in mitochondrion
   enzyme: pyruvate dehydrogenase (lipoamide) [Synechococcus elongatus], encoded by pdhA (Q31LU5) + pdhB (Q31RZ4)
   enzyme: pyruvate dehydrogenase [Mycoplasma pneumoniae], encoded by pdhA (MPN_393) + pdhB (MPN_392)
   enzyme: pyruvate dehydrogenase [Ascaris suum], encoded by PDHB (P26269) + PDHA1 (P26267); cofactors: thiamine diphosphate
   follows step 10
13. coenzyme A + a [pyruvate dehydrogenase E2 protein] N6-S-acetyldihydrolipoyl-L-lysine => acetyl-CoA + a [pyruvate dehydrogenase E2 protein] N6-dihydrolipoyl-L-lysine (EC 2.3.1.12; RXN0-1133)
   enzyme: dihydrolipoamide acetyltransferase [Mycoplasma pneumoniae], encoded by pdhC (MPN_391)
   enzyme: dihydrolipoamide acetyltransferase [Synechococcus elongatus], encoded by pdhC (Q31PC1)
   enzyme: dihydrolipoyllysine-residue acetyltransferase [Homo sapiens], encoded by DLAT (P10515); cofactors: (R)-lipoate; located in mitochondrion
   enzyme: lipoate acetyltransferase [Escherichia coli], encoded by aceF (b0115)
   enzyme: dihydrolipoyllysine-residue acetyltransferase [Ascaris suum], encoded by DLAT (F1KT84)
   enzyme: dihydrolipoyllysine-residue acetyltransferase [Escherichia coli], encoded by aceF
14. 2-oxoglutarate + coenzyme A + NAD+ => succinyl-CoA + CO2 + NADH (EC 1.2.1.105; 2OXOGLUTARATEDEH-RXN)
   enzyme: dihydrolipoamide dehydrogenase [Synechococcus elongatus], encoded by pdhD (Q31NZ1)
   enzyme: 2-oxoglutarate dehydrogenase [Escherichia coli], encoded by lpd (b0116) + sucA (b0726); cofactors: thiamine diphosphate, FAD, Mg2+; located in inner membrane (sensu Gram-negative Bacteria), cytosol
   enzyme: 2-ketoglutarate dehydrogenase system [Homo sapiens], encoded by DLD (P09622) + DLST (P36957) + OGDH (Q02218); located in mitochondrial lumen
   enzyme: 2-oxoglutarate dehydrogenase complex [Escherichia coli], encoded by sucB
15. succinyl-CoA + ADP + phosphate <=> succinate + coenzyme A + ATP (EC 6.2.1.5; SUCCCOASYN-RXN)
   enzyme: succinyl-CoA synthetase [Trypanosoma brucei], encoded by Tb927.3.2230 (Q582T6) + Tb10.6k15.3250 (Q38AM2)
   enzyme: succinyl-CoA ligase [Homo sapiens], encoded by SUCLA2 (Q9P2R7) + SUCLG1 (P53597)
   enzyme: succinate-CoA ligase, gene not recorded
   enzyme: succinyl-CoA synthetase, gene not recorded
   enzyme: succinyl-CoA synthetase [Trichomonas vaginalis], encoded by α-SCS2 (P53400) + β-SCS (Q03184); cofactors: Mg2+
   enzyme: succinyl-CoA synthetase [Escherichia coli], encoded by sucD (b0729) + sucC (b0728); cofactors: Mg2+; activated by ADP; located in cytosol
   enzyme: succinyl-CoA synthetase, gene not recorded; cofactors: Mg2+
   enzyme: succinyl-CoA synthetase (ADP-forming) [Advenella mimigardefordensis DPN7], encoded by sucD (B3TZD9) + sucC (B3TZD8); cofactors: Mn2+
   enzyme: Succinyl-CoA ligase [Mycobacterium tuberculosis], encoded by sucD (Rv0952) + sucC (Rv0951)
16. an electron-transfer quinone [out] + succinate <=> an electron-transfer quinol [out] + fumarate (EC 1.3.5.1; RXN-14971)
   enzyme: succinate dehydrogenase (quinone) [Saccharomyces cerevisiae], encoded by SDH4 (YDR178W) + SDH3 (YKL141W) + SDH1 (YKL148C) + SDH2 (YLL041C)
   enzyme: succinate dehydrogenase [Mycobacterium tuberculosis], encoded by sdhA (O53370); located in membrane
   enzyme: succinate dehydrogenase [Arabidopsis thaliana], encoded by SDH1 (At5g66760) + SDH2 (At5g40650) + SDH3-1 (At5g09600) + SDH4 (At2g46505) + SDH5 (At1g47420) + SDH6 (At1g08480) + SDH7-2 (At3g47833) + SDH8 (At2g46390); activated by ATP, an ubiquinol; inhibited by oxaloacetate, thenoyl trifluoro acetone
17. fumarate + H2O <=> (S)-malate (EC 4.2.1.2; FUMHYDR-RXN)
   enzyme: fumarase [Helicobacter pylori], encoded by fumC (HP_1325)
   enzyme: fumarase B [Escherichia coli], encoded by fumB (b4122); inhibited by superoxide
   enzyme: fumarase [Escherichia coli], encoded by fumD (b1675), fumE (b2929); located in cytosol
   enzyme: fumarase, gene not recorded
   enzyme: fumarase [Arabidopsis thaliana], encoded by FUM2 (At5g50950); located in cytosol
   enzyme: fumarase [Ascaris suum], encoded by AY296131 (Q7Z1D9); inhibited by NAD+ (competitive), meso-tartrate (competitive), ATP (competitive)
   enzyme: fumarate hydratase [Homo sapiens], encoded by FH (P07954)
   enzyme: fumarase C [Escherichia coli], encoded by fumC (b1611); inhibited by citrate (competitive), tungstate (competitive); located in cytosol
   enzyme: fumarate hydratase, gene not recorded
   enzyme: fumarase A [Escherichia coli], encoded by fumA (b1612); cofactors: a [4Fe-4S] iron-sulfur cluster; inhibited by superoxide, 2-hydroxy-3-nitropropionate, Ag+, Cd2+, Zn2+, Hg2+
   enzyme: fumarase [Mycobacterium tuberculosis], encoded by fumC (Rv1098c)
18. (S)-malate + NAD+ <=> oxaloacetate + NADH + H+ (EC 1.1.1.37; MALATE-DEH-RXN)
   enzyme: malate dehydrogenase [Arabidopsis thaliana], encoded by AT5G09660 (At5g09660), AT1G53240 (At1g53240), AT2G22780 (At2g22780)
   enzyme: malate dehydrogenase (NAD-linked) [Methylobacterium extorquens], encoded by mdh (MexAM1_META1p1537)
   enzyme: malate dehydrogenase (NAD) [Arabidopsis thaliana], encoded by At3G47520 (At3g47520); located in chloroplast
   enzyme: malate dehydrogenase (NAD) [Medicago sativa], encoded by cMDH (O48905); located in cytosol
   enzyme: malate dehydrogenase [Sus scrofa], encoded by MDH1 (P11708)
   enzyme: malate dehydrogenase [Mytilus trossulus], encoded by cmdh (Q3S893)
   enzyme: malate dehydrogenase [Mycobacterium tuberculosis], encoded by mdh (Rv1240)
   enzyme: malate dehydrogenase [Homo sapiens], encoded by MDH1 (P40925)
   enzyme: malate dehydrogenase (NAD), gene not recorded
   enzyme: malate dehydrogenase [Triticum aestivum], encoded by cyMDH (A3KLL4); located in cytosol
   enzyme: malate dehydrogenase [Escherichia coli], encoded by mdh (b3236); located in membrane, cytosol
   enzyme: malate dehydrogenase, gene not recorded
   enzyme: malate dehydrogenase [Homo sapiens], encoded by MDH2 (P40926); located in mitochondrial lumen
19. acetyl-CoA + H2O + oxaloacetate => citrate + coenzyme A + H+ (EC 2.3.3.3, 2.3.3.16, 2.3.3.1; CITSYN-RXN)
   enzyme: citrate synthase [Escherichia coli], encoded by gltA (b0720); activated by acetyl-CoA (allosteric), K+, ADP-D-ribose; inhibited by 2-oxoglutarate (allosteric), adenosine 3'-monophosphate (competitive), carboxymethyl-CoA, NADH (allosteric), propanoyl-CoA; located in cytosol
   enzyme: citrate synthase, gene not recorded
   enzyme: citrate synthase [Mycobacterium tuberculosis], encoded by gltA2 (Rv0896)
   enzyme: citrate synthase [Daucus carota], encoded by CS (O80433); located in mitochondrion
   enzyme: citrate synthase [Acetobacter aceti], encoded by aarA (P20901)
   enzyme: citrate synthase [Saccharomyces cerevisiae], encoded by CIT3 (YPR001W)
   enzyme: citrate synthase [Helicobacter pylori], encoded by gltA (HP_0026)
   enzyme: citrate synthase [Escherichia coli], encoded by prpC (b0333); located in cytosol
   enzyme: citrate synthase [Haloarcula marismortui], encoded by citZ (Q5UZI9)
   enzyme: citrate synthase [Homo sapiens], encoded by CS (O75390)
   enzyme: citrate synthase [Arabidopsis thaliana], encoded by CSY4 (At2g44350); located in mitochondrion
   follows step 13
20. citrate <=> cis-aconitate + H2O (EC 4.2.1.3; ACONITATEDEHYDR-RXN)
   enzyme: citrate dehydratase [Homo sapiens], encoded by ACO2 (Q99798); located in mitochondrial lumen
   enzyme: aconitase [Aspergillus terreus], encoded by Aco (O74699); located in mitochondrial lumen
   enzyme: aconitate hydratase [Salmonella enterica], encoded by acnB (STM0158), acnA (STM1712)
   enzyme: citrate hydro-lyase [Escherichia coli], encoded by acnB (b0118); cofactors: a [4Fe-4S] iron-sulfur cluster; located in cytosol
   enzyme: citrate hydro-lyase (cis-aconitate-forming), gene not recorded (protein aconitase)
   enzyme: Cytoplasmic aconitate hydratase [Homo sapiens], encoded by ACO1 (P21399); located in cytosol
   enzyme: aconitase [Arabidopsis thaliana], encoded by ACO1 (At4g35830)
   enzyme: citrate hydro-lyase (cis-aconitate-forming) [Mycobacterium tuberculosis], encoded by acn (Rv1475c)
   enzyme: aconitate hydratase [Saccharomyces cerevisiae], encoded by ACO1 (YLR304C)
   enzyme: citrate hydro-lyase (cis-aconitate-forming) [Escherichia coli], encoded by acnA (b1276); cofactors: a [4Fe-4S] iron-sulfur cluster; located in cytosol
21. cis-aconitate + H2O <=> D-threo-isocitrate (EC 4.2.1.3; ACONITATEHYDR-RXN)
   enzyme: D-threo-isocitrate hydro-lyase (cis-aconitate-forming) [Mycobacterium tuberculosis], encoded by acn (Rv1475c)
   enzyme: D-threo-isocitrate hydro-lyase (cis-aconitate-forming) [Escherichia coli], encoded by acnA (b1276); cofactors: a [4Fe-4S] iron-sulfur cluster; located in cytosol
   enzyme: aconitate hydratase [Saccharomyces cerevisiae], encoded by ACO1 (YLR304C)
   enzyme: D-threo-isocitrate hydro-lyase [Escherichia coli], encoded by acnB (b0118); cofactors: a [4Fe-4S] iron-sulfur cluster; located in cytosol
   enzyme: aconitase [Arabidopsis thaliana], encoded by ACO1 (At4g35830)
   enzyme: aconitate hydratase [Homo sapiens], encoded by ACO1 (P21399); located in cytosol
   enzyme: D-threo-isocitrate hydro-lyase (cis-aconitate-forming), gene not recorded (protein aconitase)
   enzyme: aconitate hydratase [Homo sapiens], encoded by ACO2 (Q99798); located in mitochondrial lumen
22. D-threo-isocitrate + NAD+ => 2-oxoglutarate + CO2 + NADH (EC 1.1.1.286, 1.1.1.41; ISOCITRATE-DEHYDROGENASE-NAD+-RXN)
   enzyme: NAD+-dependent isocitrate dehydrogenase [Arabidopsis thaliana], encoded by IDH-V (At5g03290) + IDH-II (At2g17130)
   enzyme: isocitrate dehydrogenase [Homo sapiens], encoded by IDH3G (P51553) + IDH3B (O43837) + IDH3A (P50213); located in mitochondrion
   enzyme: isocitrate dehydrogenase [Saccharomyces cerevisiae], encoded by IDH1 (YNL037C) + IDH2 (YOR136W)

Genes (127): pfkA, PFKP, PFKM, PFK1, PFK2, pfkB, PFKL, MJ1585, ALDOC, FBA2, ALDOA, fbaA, aroA', FBA1, fbaB, fba, ALDOB, tpiA, pgk, TPI1, CTIMC, gap, GapCp1, gapA, GapA-1, gapC, GAPC, GPD, GAPDHS, GAPDH, PGK2, PGK, PGK1, NP-GAPDH, gapN, GAPN, gpmM, pgmI, apgM1, PGAM-i, apgM2, pgam1, pgm, ENO2, eno, ENO1, ENO3, LOC2, pykF, pyk, PKLR, pykA, PKM2, PF1188, pdhD, DLD, lpd, Synpcc7942_1198, aceE, PDHB, PDHA1, pdhA, pdhB, pdhC, DLAT, aceF, sucA, DLST, OGDH, sucB, Tb927.3.2230, Tb10.6k15.3250, SUCLA2, SUCLG1, α-SCS2, β-SCS, sucD, sucC, SDH4, SDH3, SDH1, SDH2, sdhA, SDH3-1, SDH5, SDH6, SDH7-2, SDH8, fumC, fumB, fumD, FUM2, AY296131, FH, fumE, fumA, AT5G09660, mdh, At3G47520, cMDH, MDH1, cmdh, AT1G53240, cyMDH, AT2G22780, MDH2, gltA, gltA2, CS, aarA, CIT3, prpC, citZ, CSY4, ACO2, Aco, acnB, ACO1, acn, acnA, IDH-V, IDH-II, IDH3G, IDH3B, IDH3A, IDH1, IDH2
